Kinetic measurements of one enzymatic reaction
Fusarium oxysporum: nitroalkane oxidase (EC 1.7.3.1), Q8X1D8. Source: Purification and properties of nitroalkane oxidase from Fusarium oxysporum (PMID 22538).
  - forward direction; tissue mycelium; cofactor FAD; rate law Michaelis-Menten; pH 8, 37 °C; concentration(Nitrocyclohexane) 0 to 0.05 M, concentration(FAD) 0.0001 M, Km(Nitrocyclohexane) 0.0009 M

Reaction: H2O + O2 + Nitrocyclohexane <-> H2O2 + Nitrite + Cyclohexanone (SABIO-RK)
MetaNetX Reaction: MNXR172644